COQ4: pathway-derived functional interactions
Reactome functional interaction network. Organism: Homo sapiens.

- COQ4 is acted on by [activation, same complex] COQ6, COQ7, COQ9.
- COQ4 is acted on by [activation] COQ8A, COQ8B.
- COQ4 is functionally linked, without direction, to [same complex] COQ3, COQ5.